Organism: Borrelia recurrentis (strain A1)

Member: D-alanine--D-alanine ligase, gene ddl (BRE_197), UniProt B5RR18, EC 6.3.2.4
  2 D-alanine + ATP = D-alanyl-D-alanine + ADP + phosphate + H(+) [RHEA:11224]
  Cofactors: Mg(2+), Mn(2+)
  Location: Cytoplasm
  Evidence for the pathway: by sequence model
Member: Phospho-N-acetylmuramoyl-pentapeptide-transferase, gene mraY (BRE_310), UniProt B5RRC2, EC 2.7.8.13
  UDP-N-acetyl-alpha-D-muramoyl-L-alanyl-gamma-D-glutamyl-meso-2,6-diaminopimeloyl-D-alanyl-D-alanine + di-trans,octa-cis-undecaprenyl phosphate = di-trans,octa-cis-undecaprenyl diphospho-N-acetyl-alpha-D-muramoyl-L-alanyl-D-glutamyl-meso-2,6-diaminopimeloyl-D-alanyl-D-alanine + UMP [RHEA:28386]
  Cofactors: Mg(2+)
  Location: Cell inner membrane; Multi-pass membrane protein
  Evidence for the pathway: by sequence model

Pathway: peptidoglycan biosynthesis (cell wall biogenesis) in Borrelia recurrentis (strain A1).
